Reaction: D-maltose + Maltodextrin = Starch + H2O
Not balanced or not checked.

The same reaction in each source database:
- ModelSEED: H2O + Starch = Maltose + Maltodextrin

Names: 1,4-alpha-D-Glucan maltohydrolase; R02112; beta-amylase
EC numbers: 3.2.1.2 (beta-amylase)
Source identifiers: ModelSEED rxn06097, ModelSEED rxn15300
MetaNetX MNXR135132
